Organism: Escherichia coli (strain UTI89 / UPEC)

Sub-pathway: D-ribulose 5-phosphate from D-glucose 6-phosphate (oxidative stage)
Step 2 of 3: 6-phosphogluconolactonase, gene pgl (UTI89_C0765), UniProt Q1REG3, EC 3.1.1.31
  6-phospho-D-glucono-1,5-lactone + H2O = 6-phospho-D-gluconate + H(+) [RHEA:12556]
  Evidence for the pathway: by sequence model

Pathway: pentose phosphate pathway (carbohydrate degradation) in Escherichia coli (strain UTI89 / UPEC).
